MNXR186709: reaction in the MetaNetX namespace

Reaction: adenosylcob(III)inamide (MNXM1103715) + triphosphate (MNXM332) + RH (MNXM730255) = ATP (MNXM3) + [corrinoid adenosyltranferase]-cob(I)inamide (MNXM743831)
Not balanced or not checked.
Compounds:
- adenosylcob(III)inamide (MNXM1103715; chebi:2480), C58H84CoN16O11, charge 1, SMILES CC1=C2N3[C@H]([C@H](CC(N)=O)[C@@]2(C)CCC(=O)NC[C@@H](C)O)[C@]2(C)[N+]4=C(C(C)=C5[N+]6=C(C=C7[N+](=C1[C@@H](CCC(N)=O)C7(C)C)[Co-2]364C[C@H]1O[C@@H](N3C=NC4=C3N=CN=C4N)[C@H](O)[C@@H]1O)[C@@H](CCC(N)=O)[C@]5(C)CC(N)=O)[C@@H](CCC(N)=O)[C@]2(C)CC(N)=O
- triphosphate (MNXM332; chebi:18036), O10P3, charge -5, SMILES O=P([O-])([O-])OP(=O)([O-])OP(=O)([O-])[O-]
- RH (MNXM730255; seedM:cpd11855), *, charge 0, SMILES [*]
- ATP (MNXM3; chebi:30616), C10H12N5O13P3, charge -4, SMILES NC1=NC=NC2=C1N=CN2[C@@H]1O[C@H](COP(=O)([O-])OP(=O)([O-])OP(=O)([O-])[O-])[C@@H](O)[C@H]1O
- [corrinoid adenosyltranferase]-cob(I)inamide (MNXM743831; metacycM:CPD-20907), C48H72CoN11O8*, charge 0, SMILES [*].CC1=C2N3[C@H]([C@H](CC(N)=O)[C@@]2(C)CCC(=O)NC[C@@H](C)O)[C@]2(C)[N+]4=C(C(C)=C5[N+]6=C(C=C7[N+](=C1[C@@H](CCC(N)=O)C7(C)C)[Co-3]364)[C@@H](CCC(N)=O)[C@]5(C)CC(N)=O)[C@@H](CCC(N)=O)[C@]2(C)CC(N)=O

The same reaction in each source database:
- ModelSEED rxn46140: 2 ATP + 2 [corrinoid adenosyltranferase]-cob(I)inamide = 2 Triphosphate + 2 Adenosyl cobinamide + 2 RH
